Organism: Arabidopsis thaliana
Source: PlantGSEA

Genes (4):
- DOGT1 (don-glucosyltransferase 1)
- PMR5 (Pmr5/Cas1p GDSL/SGNH-like acyl-esterase family protein (DUF828))
- UGT73C1 (UDP-glucosyl transferase 73C1)
- UGT76C1 (UDP-glucosyl transferase 76C1)

Set: CYTOKININS_9-N-GLUCOSIDE_BIOSYNTHESIS
cytokinins 9-N-glucoside biosynthesis
Collection: other
